Reaction: L-threonylcarbamoyladenylate:adenine in tRNA N6-L-threonylcarbamoyltransferase
KEGG reaction R10648

Equation:
L-Threonylcarbamoyladenylate + tRNA adenine <=> AMP + N6-L-Threonylcarbamoyladenine in tRNA

Compounds:
* AMP (C00020, C10H14N5O7P)
* tRNA adenine (C17324, C10H14N5O7P(C5H8O6PR)n(C5H8O6PR)n)
* L-Threonylcarbamoyladenylate (C20641, C15H21N6O11P)
* N6-L-Threonylcarbamoyladenine in tRNA (C20751, C15H21N6O11P(C5H8O6PR)n(C5H8O6PR)n)

Substrate-product pairs:
* AMP / L-Threonylcarbamoyladenylate (RC00070)
* tRNA adenine / N6-L-Threonylcarbamoyladenine in tRNA (RC00416)

Enzymes:
* 2.7.1.1 hexokinase (EC 2.3.1.234)

Orthologs:
* N6-L-threonylcarbamoyladenine synthase (OSGEP, KAE1, K01409): human OSGEP, OSGEPL1; budding yeast QRI7, KAE1; Arabidopsis GCP1, AT4G22720
* bifunctional N6-L-threonylcarbamoyladenine synthase / protein kinase Bud32 (kae1-bud32, K15904)
